Nuclear hormone and peptide hormone therapeutics for NAFLD and NASH
Nuclear hormone and peptide hormone therapeutics for NAFLD and NASH. Brian Finan, et al. Mol Metab. 2021 Apr;46:101153. PMC8085542, F1

A schematic representation of major regulatory pathways associated with NAFL and NASH clinical candidates. Therapies largely target three organ systems to improve liver health: 1) liver, 2) adipose tissue, and 3) brain. Nuclear hormone-based agonists for THR-β, PPARδ, PPARα, and FXR and peptide-based agonists for GcgR and FGFR4 directly target the liver. Thyroid hormone agonists specifically decrease ectopic fat by binding to hepatic THR-β, leading to mitochondrial β-oxidation and modulation of cholesterol metabolism. A similar pathway is utilized by agonists of PPARδ, PPARα, and glucagon. FXR agonists activate and inhibit diverse signaling pathways that alter glycogen storage, β-oxidation, and circulating FGF19 while simultaneously decreasing lipogenesis, bile acid production, gluconeogenesis, and VLDL-production. FGF19-based therapies mimic aspects of FXR therapy decreasing lipogenesis and bile acid production. Both pan-PPAR and FXR agonist signaling in hepatic stellate cells decrease collagen production to improve fibrosis. Extrahepatic adipose tissue acts as a second target for therapeutic improvement of NAFL and NASH. PPARγ agonists and FGFG21-based therapies signal adipocytes to improve lipid storage and decrease insulin resistance and inflammation. GHRH, GLP-1, and GIP agonists signal the CNS to resolve hepatic dysfunction. GHRH increases GH secretion and subsequent IGF-1 production, which can directly work on adipocytes and hepatocytes to engage multiple metabolic pathways. Incretin-based therapies targeting GLP-1R and GIPR largely improve liver health by decreasing body weight and fat mass via food intake modulation but could also involve secondary effects in adipose tissues via indirect or direct actions.

Text mining of the figure suggests these Homo sapiens genes: GIP, GIPR, GHRH, GHRHR, GCGR, LDLR, THRB, GHR, PPARA, FGFR4, CYP7A1, IGF1, GSK3B, FGF19, FGF21
Text mining of the figure suggests these Mus musculus genes: Gip, Gipr, T2, Ghrh, Ghrhr, Gcgr, Ldlr, Gh, Thrb, Ghr, Ppara, Fgfr4, Cyp7a1, Gsk3b, Fgf21, sy
